Organism: Bos taurus
Type: enzyme
EC: 3.6.4.-
General function: Inorganic ion transport and metabolism
Specific function: Anion-transporting ATPase. Catalyzes the extrusion of arsenite

Associated metabolites
ADP; Phosphate; Arsenic; Arsenite

Protein: Arsenical pump-driving ATPase (gene ASNA1, UniProt A5PJI5, BMDBP00147)